Ubash3a: innate immunity interactions
Curated in InnateDB. Organism: Mus musculus.

- Ubash3a interacts with Tal1 (physical association; Ubash3a dna). chromatin immunoprecipitation assay, hematopoietic progenitor cell, hematopoietic cell line, PMID 19346495